Ortholog: apolipoprotein L domain-containing protein 1
KEGG ortholog K28078
Symbol: APOLD1

Diseases
Bleeding disorder vascular-type (H02749)

Functional classification
KEGG Orthology (KO) > Not Included in Pathway or Brite > Unclassified: signaling and cellular processes > Signaling proteins

Genes in model organisms
Homo sapiens (human): APOLD1
Mus musculus (house mouse): Apold1
Rattus norvegicus (rat): Apold1

References
Regard JB et al. Verge: a novel vascular early response gene. J Neurosci 24:4092-103 (2004) PMID:15102925
